Reaction: C50 Medium chaing length phenyl Polyhydroxyalkanoate + CoA = Pre existent Polyhydroxyalkanoate granule + 3 Hydroxyphenylpentanoyl CoA
Not balanced or not checked.
Compounds:
- C50 Medium chaing length phenyl Polyhydroxyalkanoate (MNXM1092048; biggM:C50pPHA)
- CoA (MNXM727276; chebi:57287), C21H32N7O16P3S, charge -4, SMILES CC(C)(COP(=O)([O-])OP(=O)([O-])OC[C@H]1O[C@@H](N2C=NC3=C2N=CN=C3N)[C@H](O)[C@@H]1OP(=O)([O-])[O-])[C@@H](O)C(=O)NCCC(=O)NCCS
- Pre existent Polyhydroxyalkanoate granule (MNXM1092425; biggM:PHAg)
- 3 Hydroxyphenylpentanoyl CoA (MNXM1092464; biggM:R_3hpptcoa)

The same reaction in each source database:
- BiGG: Coenzyme A + C50 Medium chaing length phenyl Polyhydroxyalkanoate = Pre existent Polyhydroxyalkanoate granule + 3 Hydroxyphenylpentanoyl CoA

Names: Poly 3 hydroxyalkanoate polymerase R 3 Hydroxyphenylpentanoyl CoA

Source identifiers: BiGG PHAPCP50
MetaNetX MNXR160623
